Type: phenotype
Organism: Homo sapiens

Curated causal relations that act on it:
ERMP1 (Endoplasmic reticulum metallopeptidase 1) up-regulates the activity of [this phenotype] (indirect).
  Evidence (PMID 27566589; Homo sapiens, MCF-7 cell): Furthermore, we show that this protein is an important player in the [this phenotype] and defense against oxidative stress. ERMP1 expression is strongly affected by reticular stress induced by thapsigargin and other oxidative stresses. ERMP1 silencing during reticular stress impairs the activation of PERK, a key sensor of the [this phenotype] activation.

HSPA5 (Endoplasmic reticulum chaperone BiP) up-regulates [this phenotype] (indirect).
  Evidence (PMID 28286085): The HSPA5 gene encodes the binding immunoglobulin protein (BiP), an Hsp70 family chaperone localized in the ER lumen. When unfolded/misfolded proteins in the ER overwhelm the capacity of protein folding machinery, BiP can initiate the unfolded protein response ([this phenotype]), decrease unfolded/misfolded protein load, induce autophagy, and crosstalk with apoptosis machinery to assist in the cell survival decision.

Regulated entity: UPR
Identifier: SIGNOR-PH131